Organism: Mus musculus

Ligands in cell-cell communication lists:
- Cxcl16 (C-X-C motif chemokine 16): listed by Baccin 2020, Cain 2020, CellChatDB v2, CellTalkDB, ConnectomeDB2025, Ding 2016, LIANA mouse consensus, NicheNet v1, OmniPath ligrecextra, Skelly 2018, Yuzwa 2016; CXCL signalling; secreted signaling; KEGG: mmu04060; inferred from the human pair; stimulation; Chemokine; both ligand; curators' verdict: correct; PMID 11017100, 17363916, 11290797, 14625285, 15128749, 22633458
- Agt (Angiotensinogen): listed by NicheNet v1; predicted
- Anxa1 (Annexin A1): listed by NicheNet v1; predicted
- Apln (Apelin): listed by NicheNet v1; predicted
- App (Amyloid-beta precursor protein): listed by NicheNet v1; predicted
- C3 (Complement C3): listed by NicheNet v1; predicted
- Ccl19 (C-C motif chemokine 19): listed by NicheNet v1; predicted
- Ccl20 (C-C motif chemokine 20): listed by NicheNet v1; predicted
- Ccl21a (C-C motif chemokine 21a): listed by NicheNet v1; predicted
- Ccl25 (C-C motif chemokine 25): listed by NicheNet v1; predicted
- Ccl28 (C-C motif chemokine 28): listed by NicheNet v1; predicted
- Ccl5 (C-C motif chemokine 5): listed by NicheNet v1; predicted
- Cort (Cortistatin): listed by NicheNet v1; predicted
- Cxcl1 (Growth-regulated alpha protein): listed by NicheNet v1; predicted
- Cxcl10 (C-X-C motif chemokine 10): listed by NicheNet v1; predicted
- Cxcl11 (C-X-C motif chemokine 11): listed by NicheNet v1; predicted
- Cxcl12 (Stromal cell-derived factor 1): listed by NicheNet v1; predicted
- Cxcl13 (C-X-C motif chemokine 13): listed by NicheNet v1; predicted
- Cxcl2 (C-X-C motif chemokine 2): listed by NicheNet v1; predicted
- Cxcl5 (C-X-C motif chemokine 5): listed by NicheNet v1; predicted
- Cxcl9 (C-X-C motif chemokine 9): listed by NicheNet v1; predicted
- Gal (Galanin peptides): listed by NicheNet v1; predicted
- Gm13306: listed by NicheNet v1; predicted
- Hc: listed by NicheNet v1; predicted
- Hebp1 (Heme-binding protein 1): listed by NicheNet v1; predicted
- Insl5 (Insulin-like peptide INSL5): listed by NicheNet v1; predicted
- Kng1 (Kininogen-1): listed by NicheNet v1; predicted
- Nms (Neuromedin-S): listed by NicheNet v1; predicted
- Nmu (Neuromedin-U): listed by NicheNet v1; predicted
- Npb (Neuropeptide B): listed by NicheNet v1; predicted
- Npw: listed by NicheNet v1; predicted
- Npy (Pro-neuropeptide Y): listed by NicheNet v1; predicted
- Pdyn (Proenkephalin-B): listed by NicheNet v1; predicted
- Penk (Proenkephalin-A): listed by NicheNet v1; predicted
- Pf4 (Platelet factor 4): listed by NicheNet v1; predicted
- Pmch (Pro-MCH): listed by NicheNet v1; predicted
- Pnoc (Prepronociceptin): listed by NicheNet v1; predicted
- Pomc (Pro-opiomelanocortin): listed by NicheNet v1; predicted
- Ppbp: listed by NicheNet v1; predicted
- Ppy (Pancreatic polypeptide prohormone): listed by NicheNet v1; predicted
- Pyy (Peptide YY): listed by NicheNet v1; predicted
- Rln3 (Relaxin-3): listed by NicheNet v1; predicted
- Saa1 (Serum amyloid A-1 protein): listed by NicheNet v1; predicted
- Sst (Somatostatin): listed by NicheNet v1; predicted

Receptor: Cxcr6
Protein name: C-X-C chemokine receptor type 6